Reaction: 1000 acylglycerol 3-phosphate (MNXM10586) + 1000 ACP (MNXM740696) = 11.6 a stearoyl-[acp] (MNXM6439) + 1000 sn-glycerol 3-phosphate (MNXM66) + 294.1 palmitoyl-[acyl-carrier protein] (MNXM728536) + 91.3 myristoyl-[acyl-carrier protein] (MNXM728548) + 435.9 Oleoyl-[acyl-carrier protein] (MNXM728703) + 134.1 11,12-methylene-octadecanoyl-[acyl-carrier protein] (MNXM8008) + 6.1 tetradecenoyl-[acyl-carrier protein] (MNXM9144) + 27 palmitoleoyl-[acyl-carrier protein] (MNXM997)
Not balanced or not checked.
Compounds:
- acylglycerol 3-phosphate (MNXM10586; seedM:cpd16212)
- ACP (MNXM740696; seedM:cpd11493)
- a stearoyl-[acp] (MNXM6439; metacycM:Stearoyl-ACPs), C32H59N3O9PS*2, charge -1, SMILES [*]N[C@@H](COP(=O)([O-])OCC(C)(C)[C@@H](O)C(=O)NCCC(=O)NCCSC(=O)CCCCCCCCCCCCCCCCC)C([*])=O
- sn-glycerol 3-phosphate (MNXM66; chebi:57597), C3H7O6P, charge -2, SMILES O=P([O-])([O-])OC[C@H](O)CO
- palmitoyl-[acyl-carrier protein] (MNXM728536; chebi:5697), C16H31OS*, charge 0, SMILES [*]SC(=O)CCCCCCCCCCCCCCC
- myristoyl-[acyl-carrier protein] (MNXM728548; chebi:50651), C14H27OS*, charge 0, SMILES [*]SC(=O)CCCCCCCCCCCCC
- Oleoyl-[acyl-carrier protein] (MNXM728703; keggC:C01203), C18H33OS*, charge 0, SMILES [*]SC(=O)CCCCCCC/C=C\CCCCCCCC
- 11,12-methylene-octadecanoyl-[acyl-carrier protein] (MNXM8008; seedM:cpd16238)
- tetradecenoyl-[acyl-carrier protein] (MNXM9144; seedM:cpd16234)
- palmitoleoyl-[acyl-carrier protein] (MNXM997; chebi:76518), C16H29OS*, charge 0, SMILES [*]SC(=O)CCCCCCC/C=C\CCCCCC

The same reaction in each source database:
- ModelSEED: Glycerol-3-phosphate + 0.0913 Myristoyl-ACP + 0.2941 hexadecanoyl-acp + 0.4359 Octadecenoyl-ACP + 0.0116 Stearoyl-[acyl-carrier protein] + 0.0061 tetradecenoyl-[acyl-carrier protein] + 0.027 hexadecenoyl-[acyl-carrier protein] + 0.1341 11,12-methylene-octadecanoyl-[acyl-carrier protein] = ACP + acylglycerol 3-phosphate

Names: Glycerol-3-phosphate O-acyltransferase; rll_602

Source identifiers: ModelSEED rxn11352
MetaNetX MNXR144753
